Heterotaxy
Organism: Homo sapiens
Source: UniProt keyword, keyword

Members (16):
ACVR2B, CFAP45, CFAP52, CFAP53, CFC1, CIROP, CIROZ, DAND5, GALNT11, LEFTY2, MMP21, MNS1, NODAL, PKD1L1, SMAD2, ZIC3